iAM_Pv461: Glutathione metabolism
Organism: Plasmodium vivax Sal-1
2 reactions and 6 genes.
The model file names no subsystems; reactions are grouped by the subsystem or pathway that their identifiers have in BiGG, VMH, KEGG or MetaCyc, so a group may be only a fragment of its pathway.

1. Glutathione peridoxase, EC 1.11.1.9
   2 Reduced glutathione + Hydrogen peroxide <=> Oxidized glutathione + 2 H2O  (cytosol)
   Genes: PVX_084630 or (PVX_093630 or PVX_118545 or PVX_123435) or (PVX_087990 or PVX_119350)

2. Glutathione peroxidase  mitochondria, EC 1.11.1.9
   2 Reduced glutathione + Hydrogen peroxide <=> Oxidized glutathione + 2 H2O  (mitochondria)
   Genes: PVX_093630 or PVX_118545 or PVX_123435

Genes: PVX_084630, PVX_093630, PVX_118545, PVX_123435, PVX_087990, PVX_119350